A mathematical model

Compartments: cell_cytoplasm (size 1); extracellular (size 100); cell_periplasm (size 0.25)

Species
- ACCOA [cell_cytoplasm]: initial 0.154743
- ACO [cell_cytoplasm]: initial 0.0321498
- ACP [cell_cytoplasm]: initial 0.0143909
- AKG [cell_cytoplasm]: initial 0.59787
- BPG [cell_cytoplasm]: initial 0.0654106
- CIT [cell_cytoplasm]: initial 0.0895305
- DAP [cell_cytoplasm]: initial 0.437094
- E4P [cell_cytoplasm]: initial 0.1313
- F6P [cell_cytoplasm]: initial 0.261766
- FDP [cell_cytoplasm]: initial 0.281808
- FUM [cell_cytoplasm]: initial 0.213115
- G6P [cell_cytoplasm]: initial 0.86113
- GAP [cell_cytoplasm]: initial 0.117183
- GL6P [cell_cytoplasm]: initial 0.00326165
- GLX [cell_cytoplasm]: initial 0.00881041
- ICIT [cell_cytoplasm]: initial 0.105782
- KDPG [cell_cytoplasm]: initial 0.0868177
- MAL [cell_cytoplasm]: initial 1.03215
- NAD [cell_cytoplasm]: initial 1.41154
- NADH [cell_cytoplasm]: initial 0.158456
- NADP [cell_cytoplasm]: initial 0.167837
- NADPH [cell_cytoplasm]: initial 0.0891628
- OAA [cell_cytoplasm]: initial 0.12784
- PEP [cell_cytoplasm]: initial 0.997038
- PGA2 [cell_cytoplasm]: initial 0.378297
- PGA3 [cell_cytoplasm]: initial 0.696274
- PGN [cell_cytoplasm]: initial 0.1316
- PYR [cell_cytoplasm]: initial 0.236891
- Q [cell_cytoplasm]: initial 0.326117
- QH2 [cell_cytoplasm]: initial 0.673883
- R5P [cell_cytoplasm]: initial 0.106842
- RU5P [cell_cytoplasm]: initial 0.341827
- S7P [cell_cytoplasm]: initial 0.141985
- SUC [cell_cytoplasm]: initial 0.216055
- SUCCOA [cell_cytoplasm]: initial 0.0410878
- X5P [cell_cytoplasm]: initial 0.506018
- ei [cell_cytoplasm]: initial 0.000334013
- eiP [cell_cytoplasm]: initial 0.00638116
- eiia [cell_cytoplasm]: initial 0.0142019
- eiiaP [cell_cytoplasm]: initial 0.480569
- eiicb [cell_cytoplasm]: initial 4.7191e-05
- eiicbP [cell_cytoplasm]: initial 0.000342621
- hpr [cell_cytoplasm]: initial 0.000191212
- hprP [cell_cytoplasm]: initial 0.00525081
- icd [cell_cytoplasm]: initial 0.000542744
- icdP [cell_cytoplasm]: initial 0.0514573
- tal [cell_cytoplasm]: initial 0.00278094
- talC3 [cell_cytoplasm]: initial 0.0572191
- tkt [cell_cytoplasm]: initial 0.0138308
- tktC2 [cell_cytoplasm]: initial 0.0561692
- ADP [cell_cytoplasm]: initial 0.598315
- AMP [cell_cytoplasm]: initial 0.186253
- ATP [cell_cytoplasm]: initial 2.5722
- CAMP [cell_cytoplasm]: initial 0.923131
- COA [cell_cytoplasm]: initial 0.5; fixed
- HCO3 [cell_cytoplasm]: initial 1.4; fixed
- P [cell_cytoplasm]: initial 9.76395
- MG [cell_cytoplasm]: initial 1; fixed
- MgADP [cell_cytoplasm]: initial 0.262683; fixed
- MgATP [cell_cytoplasm]: initial 2.37121; fixed
- MgFDP [cell_cytoplasm]: initial 0.0413815; fixed
- ASP [cell_cytoplasm]: initial 1.17
- CYS [cell_cytoplasm]: initial 0.085; fixed
- MN [cell_cytoplasm]: initial 0.3; fixed
- Hin [cell_cytoplasm]: initial 3.16228e-05; fixed
- H2O [cell_cytoplasm]: initial 1; fixed
- O2 [cell_cytoplasm]: initial 0.21; fixed
- FAD [cell_cytoplasm]: initial 0.253914
- FADH2 [cell_cytoplasm]: initial 0.746086
- ACE [cell_cytoplasm]: symbol ACEx; initial 0.000186708
- GLCx [extracellular]: initial 55.5
- Px [extracellular]: initial 10; fixed
- ACEx [extracellular]: symbol ACEx_0; initial 0.000186687
- Hout [cell_periplasm]: initial 5.37448e-05
- GLCp [cell_periplasm]: initial 0.00403337
- Pp [cell_periplasm]: initial 9.99943
- ACEp [cell_periplasm]: initial 0.000186697
- G3P [cell_cytoplasm]: initial 1
- GLY [cell_cytoplasm]: initial 1
- MCOA [cell_cytoplasm]: initial 1
- LGLU [cell_cytoplasm]: initial 1
- BA [cell_cytoplasm]: initial 1
- 3HP [cell_cytoplasm]: symbol _3HP; initial 0
- MSA [cell_cytoplasm]: initial 0
- GLYp [cell_periplasm]: initial 0
- GLYx [extracellular]: initial 0
- BAp [cell_periplasm]: initial 0
- BAx [extracellular]: initial 0
- 3HPp [cell_periplasm]: symbol _3HPp; initial 0
- 3HPx [extracellular]: symbol _3HPx; initial 0

Reactions
1. PGI: G6P [cell_cytoplasm] <=> F6P [cell_cytoplasm]
   modifiers: PEP [cell_cytoplasm] (lowers the rate), PGN [cell_cytoplasm] (lowers the rate)
   rate = cell * Function_for_PGI(F6P, G6P, Keq, KmF6P, KmG6P, KmPEP, PEP, Vmax, PGN, KmPGN)
   with Keq = 0.36, KmF6P = 0.147, KmG6P = 0.28, KmPEP = 1.999, Vmax = 2.32456, KmPGN = 0.515958
2. PFK: ATP [cell_cytoplasm] + F6P [cell_cytoplasm] <=> ADP [cell_cytoplasm] + FDP [cell_cytoplasm]
   modifiers: PEP [cell_cytoplasm] (lowers the rate), MgADP [cell_cytoplasm] (raises the rate), MgATP [cell_cytoplasm]
   rate = cell * Function_for_PFK(ATP, F6P, FDP, KefrADP, KefrPEP, KeftADP, KeftPEP, Keq, KirADP, KirATP, KirF6P, KirFDP, KitADP, KitATP, KitF6P, KitFDP, KmrADP, KmrATPMg, KmrF6P, KmrFDP, KmtADP, KmtATPMg, KmtF6P, KmtFDP, L0, MgADP, MgATP, PEP, Vmax, Wr, Wt, n)
   with KefrADP = 0.0735264, KefrPEP = 19.98, KeftADP = 9.009, KeftPEP = 0.26026, Keq = 1998, KirADP = 54.945, KirATP = 2.4975e-05, KirF6P = 1.84615, KirFDP = 0.045954, KitADP = 80.08, KitATP = 0.014014, KitF6P = 0.00856856, KitFDP = 50.5505, KmrADP = 0.690009, KmrATPMg = 8.12187e-05, KmrF6P = 2.05205e-05, KmrFDP = 10.01, KmtADP = 2.002, KmtATPMg = 3.34334, KmtF6P = 32.967, KmtFDP = 9.99, L0 = 14.0851, Vmax = 0.185253, Wr = 0.0237041, Wt = 0.146735, n = 4
3. FBA: FDP [cell_cytoplasm] <=> DAP [cell_cytoplasm] + GAP [cell_cytoplasm]
   modifier: PEP [cell_cytoplasm] (lowers the rate)
   rate = cell * Function_for_FBA(DAP, FDP, GAP, Keq, KmDAP, KmFDP, KmGAP, KmPEP, PEP, Vmax)
   with Keq = 0.18981, KmDAP = 0.13001, KmFDP = 0.12012, KmGAP = 0.13001, KmPEP = 0.5, Vmax = 21.6978
4. TPI: DAP [cell_cytoplasm] <=> GAP [cell_cytoplasm]
   rate = cell * Function_for_TPI(DAP, GAP, Keq, KmDAP, KmGAP, Vmax)
   with Keq = 0.270203, KmDAP = 0.01, KmGAP = 1.89301, Vmax = 24.1843
5. GDH: GAP [cell_cytoplasm] + NAD [cell_cytoplasm] + P [cell_cytoplasm] <=> BPG [cell_cytoplasm] + NADH [cell_cytoplasm]
   rate = cell * Function_for_GDH(BPG, GAP, Keq, KmBPG, KmGAP, KmNAD, KmNADH, KmP, NAD, NADH, P, Vmax)
   with Keq = 20, KmBPG = 0.2, KmGAP = 2.47265, KmNAD = 0.0110454, KmNADH = 3.69797, KmP = 0.017, Vmax = 8.66573
6. PGK: ADP [cell_cytoplasm] + BPG [cell_cytoplasm] <=> ATP [cell_cytoplasm] + PGA3 [cell_cytoplasm]
   modifiers: MgADP [cell_cytoplasm] (raises the rate), MgATP [cell_cytoplasm] (lowers the rate)
   rate = cell * Function_for_PGK(BPG, Keq, KmADPMg, KmATPMg, KmBPG, KmPGA3, MgADP, MgATP, PGA3, Vmax)
   with Keq = 99.9925, KmADPMg = 0.085416, KmATPMg = 3.47737, KmBPG = 0.0113296, KmPGA3 = 2.45722, Vmax = 16.1089
7. GPM: PGA3 [cell_cytoplasm] <=> PGA2 [cell_cytoplasm]
   rate = cell * Function_for_GPM(Keq, KmPGA2, KmPGA3, PGA2, PGA3, Vmax)
   with Keq = 0.565818, KmPGA2 = 1.9153, KmPGA3 = 0.115, Vmax = 10.9934
8. ENO: PGA2 [cell_cytoplasm] <=> PEP [cell_cytoplasm]
   rate = cell * Function_for_ENO(Keq, KmPEP, KmPGA2, PEP, PGA2, Vmax)
   with Keq = 3, KmPEP = 0.1, KmPGA2 = 0.1, Vmax = 11.7189
9. PYK: ADP [cell_cytoplasm] + PEP [cell_cytoplasm] => ATP [cell_cytoplasm] + PYR [cell_cytoplasm]
   modifiers: FDP [cell_cytoplasm] (raises the rate), G6P [cell_cytoplasm] (raises the rate), GL6P [cell_cytoplasm] (raises the rate), MgADP [cell_cytoplasm] (raises the rate), MgATP [cell_cytoplasm] (lowers the rate), R5P [cell_cytoplasm] (raises the rate), RU5P [cell_cytoplasm] (raises the rate), S7P [cell_cytoplasm] (raises the rate), SUCCOA [cell_cytoplasm] (lowers the rate), X5P [cell_cytoplasm] (raises the rate)
   rate = cell * Function_for_PYK(ADP, FDP, G6P, GL6P, KefrFDP, KefrG6P, KefrGL6P, KefrR5P, KefrRU5P, KefrS7P, KefrX5P, KeftATP, KeftSUCCOA, KirADP, KirATP, KirPEP, KirPYR, KirPyrATP, KitADP, KitATP, KitPEP, KitPYR, KitPyrATP, KmrADPMg, KmrPEP, KmtADPMg, KmtPEP, L0, MgADP, MgATP, PEP, PYR, R5P, RU5P, S7P, SUCCOA, Vmax, X5P, n)
   with KefrFDP = 0.449149, KefrG6P = 0.158746, KefrGL6P = 0.150482, KefrR5P = 9.33254, KefrRU5P = 1.53591, KefrS7P = 0.0785955, KefrX5P = 0.677374, KeftATP = 3.69117, KeftSUCCOA = 8.26406, KirADP = 0.517585, KirATP = 96.0333, KirPEP = 0.181056, KirPYR = 15.1403, KirPyrATP = 230.781, KitADP = 0.224911, KitATP = 0.039564, KitPEP = 0.465672, KitPYR = 0.2499, KitPyrATP = 11.3691, KmrADPMg = 0.326144, KmrPEP = 5.56368e-07, KmtADPMg = 0.054678, KmtPEP = 0.11475, L0 = 50.4818, Vmax = 0.74716, n = 4
10. ZWF: G6P [cell_cytoplasm] + NADP [cell_cytoplasm] <=> GL6P [cell_cytoplasm] + NADPH [cell_cytoplasm]
   rate = cell * Function_for_ZWF(G6P, GL6P, KdG6P, KdGL6P, Keq, KmG6P, KmGL6P, KmNADP, KmNADPH, NADP, NADPH, Vmax)
   with KdG6P = 0.192, KdGL6P = 0.02, Keq = 6e+10, KmG6P = 0.118525, KmGL6P = 0.328629, KmNADP = 0.0274, KmNADPH = 0.0168, Vmax = 0.2658
11. PGL: GL6P [cell_cytoplasm] <=> PGN [cell_cytoplasm]
   modifier: G6P [cell_cytoplasm] (lowers the rate)
   rate = cell * Function_for_PGL(G6P, GL6P, Keq, KiG6P, KmGL6P, KmPGN, PGN, Vmax)
   with Keq = 42.7572, KiG6P = 2.0001, KmGL6P = 0.022977, KmPGN = 9.99, Vmax = 11.5967
12. GND: NADP [cell_cytoplasm] + PGN [cell_cytoplasm] <=> NADPH [cell_cytoplasm] + RU5P [cell_cytoplasm] + HCO3 [cell_cytoplasm]
   modifiers: ATP [cell_cytoplasm] (lowers the rate), FDP [cell_cytoplasm] (lowers the rate)
   rate = cell * Function_for_GND(ATP, FDP, HCO3, KdHCO3, KdHCO3NADPH, KdNADP, KdNADPH, KdRu5P, KefATP, KefFbP, KefNADPATP, KefNADPFbP, Keq, KmHCO3, KmNADP, KmNADPH, KmPGN, KmRU5P, NADP, NADPH, PGN, RU5P, Vmax)
   with KdHCO3 = 58.8951, KdHCO3NADPH = 9.7257, KdNADP = 0.116989, KdNADPH = 0.00340034, KdRu5P = 0.0440044, KefATP = 0.0650065, KefFbP = 0.0129987, KefNADPATP = 0.139986, KefNADPFbP = 0.00519948, Keq = 49.962, KmHCO3 = 6.41899, KmNADP = 0.049, KmNADPH = 68.3828, KmPGN = 0.093, KmRU5P = 45.1977, Vmax = 4.08105
13. RPE: RU5P [cell_cytoplasm] <=> X5P [cell_cytoplasm]
   rate = cell * Function_for_RPE(Keq, KmRU5P, KmX5P, RU5P, Vmax, X5P)
   with Keq = 1.5015, KmRU5P = 0.872522, KmX5P = 0.893607, Vmax = 6.00103
14. RPI: RU5P [cell_cytoplasm] <=> R5P [cell_cytoplasm]
   modifier: E4P [cell_cytoplasm] (lowers the rate)
   rate = cell * Function_for_RPI(E4P, Keq, KmE4P, KmR5P, KmRU5P, R5P, RU5P, Vmax)
   with Keq = 0.330093, KmE4P = 0.67067, KmR5P = 3.09715, KmRU5P = 4.40263, Vmax = 8
15. X5P_GAP_TKT: tkt [cell_cytoplasm] + X5P [cell_cytoplasm] <=> GAP [cell_cytoplasm] + tktC2 [cell_cytoplasm]
   rate = cell * Function_for_X5P_GAP_TKT(GAP, Keq, X5P, kcat, tkt, tktC2)
   with Keq = 1.001, kcat = 40
16. F6P_E4P_TKT: E4P [cell_cytoplasm] + tktC2 [cell_cytoplasm] <=> F6P [cell_cytoplasm] + tkt [cell_cytoplasm]
   rate = cell * Function_for_F6P_E4P_TKT(E4P, F6P, Keq, kcat, tkt, tktC2)
   with Keq = 0.5005, kcat = 40.0002
17. S7P_R5P_TKT: R5P [cell_cytoplasm] + tktC2 [cell_cytoplasm] <=> S7P [cell_cytoplasm] + tkt [cell_cytoplasm]
   rate = cell * Function_for_S7P_R5P_TKT(Keq, R5P, S7P, kcat, tkt, tktC2)
   with Keq = 0.33033, kcat = 199.979
18. F6P_GAP_TAL: GAP [cell_cytoplasm] + talC3 [cell_cytoplasm] <=> F6P [cell_cytoplasm] + tal [cell_cytoplasm]
   rate = cell * Function_for_F6P_GAP_TAL(F6P, GAP, Keq, kcat, tal, talC3)
   with Keq = 0.11011, kcat = 119.992
19. S7P_E4P_TAL: S7P [cell_cytoplasm] + tal [cell_cytoplasm] <=> E4P [cell_cytoplasm] + talC3 [cell_cytoplasm]
   rate = cell * Function_for_S7P_E4P_TAL(E4P, Keq, S7P, kcat, tal, talC3)
   with Keq = 26.6266, kcat = 99.9991
20. FBP: FDP [cell_cytoplasm] => F6P [cell_cytoplasm] + P [cell_cytoplasm]
   modifiers: AMP [cell_cytoplasm] (lowers the rate), MG [cell_cytoplasm] (raises the rate), MgFDP [cell_cytoplasm] (raises the rate)
   rate = cell * Function_for_FBP(AMP, F6P, FDP, KdFDPMg, KirAMP, KirAMPFDP, KirF6P, KirF6PMg, KirFDP, KirFDPMg, KirFDPMgMg, KirP, KirPF6P, KirPF6PMg, KirPMg, KitAMP, KitAMPFDP, KitF6P, KitF6PMg, KitFDP, KitFDPMg, KitFDPMgMg, KitP, KitPF6P, KitPF6PMg, KitPMg, KmrFDP, KmrMg, KmtFDP, KmtMg, L0, MG, MgFDP, P, Vmax, n)
   with KirAMP = 0.00122122, KirAMPFDP = 0.256256, KirF6P = 1.12112, KirF6PMg = 0.384615, KirFDP = 1.35327, KirFDPMg = 0.75924, KirFDPMgMg = 0.356356, KirP = 3.16316, KirPF6P = 6.60538, KirPF6PMg = 48.4484, KirPMg = 0.856, KitAMP = 0.000255, KitAMPFDP = 690, KitF6P = 0.304, KitF6PMg = 315, KitFDP = 0.043101, KitFDPMg = 0.00642, KitFDPMgMg = 100, KitP = 0.642, KitPF6P = 0.00689, KitPF6PMg = 16.5, KitPMg = 539, KmrFDP = 0.0636141, KmrMg = 0.039039, KmtFDP = 1e-05, KmtMg = 55.055, L0 = 0.000815, Vmax = 0.215583, n = 4
21. PPC: PEP [cell_cytoplasm] + HCO3 [cell_cytoplasm] <=> OAA [cell_cytoplasm] + P [cell_cytoplasm]
   modifiers: ACCOA [cell_cytoplasm] (raises the rate), CIT [cell_cytoplasm] (lowers the rate), FDP [cell_cytoplasm] (raises the rate), FUM [cell_cytoplasm] (lowers the rate), MAL [cell_cytoplasm] (lowers the rate), SUC [cell_cytoplasm] (lowers the rate), ASP [cell_cytoplasm], CYS [cell_cytoplasm] (raises the rate)
   rate = cell * Function_for_PPC(ACCOA, ASP, CIT, CYS, FDP, FUM, HCO3, KdrOAA, KdrPEP, KdtOAA, KdtPEP, KefrACCOA, KefrASP, KefrCIT, KefrCYS, KefrFDP, KefrFDPACCOA, KefrFUM, KefrMAL, KefrSUC, KeftACCOA, KeftASP, KeftCIT, KeftCYS, KeftFDP, KeftFDPACCOA, KeftFUM, KeftMAL, KeftSUC, Keq, KmrHCO3, KmrOAA, KmrP, KmrPEP, KmtHCO3, KmtOAA, KmtP, KmtPEP, L0, MAL, OAA, P, PEP, SUC, Vmax, n)
   with KdrOAA = 4.35404, KdrPEP = 655.591, KdtOAA = 17.9127, KdtPEP = 0.0121991, KefrACCOA = 0.140029, KefrASP = 0.389183, KefrCIT = 34.4277, KefrCYS = 0.000448843, KefrFDP = 9.99126, KefrFDPACCOA = 0.0156251, KefrFUM = 2.7475, KefrMAL = 0.23002, KefrSUC = 22.9834, KeftACCOA = 1.27598, KeftASP = 27.4729, KeftCIT = 0.521945, KeftCYS = 0.977374, KeftFDP = 13.2064, KeftFDPACCOA = 47.7563, KeftFUM = 9.76119, KeftMAL = 0.737283, KeftSUC = 107.18, Keq = 149.705, KmrHCO3 = 0.00219811, KmrOAA = 13.0469, KmrP = 0.663356, KmrPEP = 3.20089, KmtHCO3 = 0.00220031, KmtOAA = 6.80995, KmtP = 0.285131, KmtPEP = 5.12497, L0 = 6.37209e-06, Vmax = 21.439, n = 4.00319
22. PCK: ATP [cell_cytoplasm] + OAA [cell_cytoplasm] <=> ADP [cell_cytoplasm] + PEP [cell_cytoplasm] + HCO3 [cell_cytoplasm]
   modifiers: MgADP [cell_cytoplasm] (lowers the rate), MgATP [cell_cytoplasm] (raises the rate)
   rate = cell * Function_for_PCK(ADP, HCO3, Keq, KmADP, KmATP, KmHCO3, KmOAA, KmPEP, MgADP, MgATP, OAA, PEP, Vmax)
   with Keq = 1.88166, KmADP = 0.04997, KmATP = 0.0600418, KmHCO3 = 2.6319, KmOAA = 0.66966, KmPEP = 0.0699833, Vmax = 8.08777
23. PPS: ATP [cell_cytoplasm] + PYR [cell_cytoplasm] <=> AMP [cell_cytoplasm] + PEP [cell_cytoplasm] + P [cell_cytoplasm]
   modifiers: ADP [cell_cytoplasm] (lowers the rate), AKG [cell_cytoplasm] (lowers the rate), OAA [cell_cytoplasm] (lowers the rate), MG [cell_cytoplasm] (raises the rate), MgADP [cell_cytoplasm] (raises the rate), MgATP [cell_cytoplasm]
   rate = cell * Function_for_PPS(ADP, AKG, AMP, ATP, KdADPMg, KdAMP, KdATPMg, KdATPMgPPS, KdMg, KdP, KdPEP, KdPYR, KefADP, KefAKG, KefATP, KefOAA, Keq, KmAMP, KmATPMg, KmP, KmPEP, KmPYR, MG, MgADP, MgATP, OAA, P, PEP, PYR, Vmax, W, alpha)
   with KdAMP = 1480, KdATPMgPPS = 0.0549, KdMg = 36.9, KdP = 346, KdPEP = 95.7, KdPYR = 2740, KefADP = 0.0283, KefAKG = 0.274, KefATP = 0.000628, KefOAA = 0.796, Keq = 200000, KmAMP = 0.000384, KmATPMg = 0.0549, KmP = 84.4, KmPEP = 20.7, KmPYR = 0.229, Vmax = 0.0163772, W = 10, alpha = 38900
24. MAE: MAL [cell_cytoplasm] + NAD [cell_cytoplasm] => NADH [cell_cytoplasm] + PYR [cell_cytoplasm] + HCO3 [cell_cytoplasm]
   modifiers: ATP [cell_cytoplasm] (lowers the rate), ACCOA [cell_cytoplasm] (lowers the rate), COA [cell_cytoplasm] (raises the rate), MG [cell_cytoplasm] (raises the rate), ASP [cell_cytoplasm] (raises the rate), MN [cell_cytoplasm] (lowers the rate)
   rate = cell * Function_for_MAD(ACCOA, ASP, ATP, COA, KefrACCOA, KefrASP, KefrATP, KefrCOA, KeftACCOA, KeftASP, KeftATP, KeftCOA, KirNAD, KitNAD, KmrMAL, KmrMg, KmrMn, KmrNAD, KmtMAL, KmtMg, KmtMn, KmtNAD, L0, MAL, MG, MN, NAD, Vmax, n)
   with KefrACCOA = 1.83336, KefrASP = 0.362142, KefrATP = 88.9752, KefrCOA = 0.268, KeftACCOA = 0.197, KeftASP = 0.583, KeftATP = 0.26, KeftCOA = 0.268, KirNAD = 0.636457, KitNAD = 0.990398, KmrMAL = 0.212913, KmrMg = 0.191871, KmrMn = 0.272568, KmrNAD = 1.36636, KmtMAL = 0.093, KmtMg = 2.37681, KmtMn = 0.410198, KmtNAD = 0.108, L0 = 19.9, Vmax = 6.64269, n = 4
25. PDH: COA [cell_cytoplasm] + NAD [cell_cytoplasm] + PYR [cell_cytoplasm] <=> ACCOA [cell_cytoplasm] + NADH [cell_cytoplasm] + HCO3 [cell_cytoplasm]
   rate = cell * Function_for_PDH(ACCOA, COA, HCO3, Keq, KmACCOA, KmCOA, KmHCO3, KmNAD, KmNADH, KmPYR, NAD, NADH, PYR, Vmax)
   with Keq = 3138.16, KmACCOA = 10.174, KmCOA = 0.00500461, KmHCO3 = 0.00545112, KmNAD = 0.00999, KmNADH = 6.63512, KmPYR = 2, Vmax = 961.706
26. GLT: ACCOA [cell_cytoplasm] + OAA [cell_cytoplasm] <=> CIT [cell_cytoplasm] + COA [cell_cytoplasm]
   modifiers: ATP [cell_cytoplasm] (lowers the rate), AKG [cell_cytoplasm] (lowers the rate), NADH [cell_cytoplasm] (lowers the rate)
   rate = cell * Function_for_GLT(ACCOA, AKG, ATP, CIT, COA, KdACCOA0, KdcsCIT, KdcsCOA, KdcsOAA, Keq, Ki1AKG, Ki1NADH, Ki2AKG, Ki2NADH, KiATP, KmACCOA0, KmOAA0, KmcsCIT, KmcsCOA, NADH, OAA, Vmax)
   with KdACCOA0 = 0.699309, KdcsCIT = 7.38128, KdcsCOA = 0.00174282, KdcsOAA = 0.154601, Keq = 83067.1, Ki1AKG = 0.0150083, Ki1NADH = 0.000330313, Ki2AKG = 0.256252, Ki2NADH = 0.0504, KiATP = 0.579939, KmACCOA0 = 0.119974, KmOAA0 = 0.00123458, KmcsCIT = 1.15715, KmcsCOA = 9.6344e-05, Vmax = 57.0584
27. ACN_1: CIT [cell_cytoplasm] <=> ACO [cell_cytoplasm]
   modifier: ICIT [cell_cytoplasm] (lowers the rate)
   rate = cell * Function_for_ACN_1(ACO, CIT, ICIT, Keq, KmACO_ACN, KmCIT_ACN, KmICIT_ACN, Vmax)
   with Keq = 0.384503, Vmax = 9.72413
28. ACN_2: ACO [cell_cytoplasm] <=> ICIT [cell_cytoplasm]
   modifier: CIT [cell_cytoplasm] (lowers the rate)
   rate = cell * Function_for_ACN_2(ACO, CIT, ICIT, Keq, KmACO_ACN, KmCIT_ACN, KmICIT_ACN, Vmax)
   with Keq = 3.49183, Vmax = 9.86571
29. ICD: ICIT [cell_cytoplasm] + NADP [cell_cytoplasm] <=> AKG [cell_cytoplasm] + NADPH [cell_cytoplasm] + HCO3 [cell_cytoplasm]
   modifier: icd [cell_cytoplasm] (raises the rate)
   rate = cell * Function_for_ICD(AKG, ICIT, Keq, KmAKG, KmICIT, KmNADP, KmNADPH, NADP, NADPH, icd, kcat)
   with Keq = 28.1631, KmAKG = 0.038038, KmICIT = 0.010989, KmNADP = 0.005994, KmNADPH = 0.000683333, kcat = 2461.97
30. LPD: COA [cell_cytoplasm] + AKG [cell_cytoplasm] + NAD [cell_cytoplasm] => NADH [cell_cytoplasm] + SUCCOA [cell_cytoplasm] + HCO3 [cell_cytoplasm]
   rate = cell * Function_for_LPD(AKG, COA, KdAKG, KmAKG, KmCOA, KmNAD, NAD, Vmax, alpha)
   with KdAKG = 14.9386, KmAKG = 0.020002, KmCOA = 0.0760076, KmNAD = 0.0980098, Vmax = 0.0684413, alpha = 16.4304
31. SK: ADP [cell_cytoplasm] + SUCCOA [cell_cytoplasm] + P [cell_cytoplasm] <=> ATP [cell_cytoplasm] + COA [cell_cytoplasm] + SUC [cell_cytoplasm]
   rate = cell * Function_for_SK(ADP, ATP, COA, Keq, KmADP, KmATP, KmCOA, KmP, KmSUC, KmSUCCOA, P, SUC, SUCCOA, Vmax)
   with Keq = 1.15994, KmADP = 0.00868475, KmATP = 0.102321, KmCOA = 0.255019, KmP = 0.914709, KmSUC = 0.800744, KmSUCCOA = 0.0085, Vmax = 76.8163
32. SDH: FAD [cell_cytoplasm] + SUC [cell_cytoplasm] <=> FUM [cell_cytoplasm] + FADH2 [cell_cytoplasm]
   rate = cell * Function_for_SDH(FUM, KefFUM, KefSUC, Keq, KmFUM, KmQ, KmQH2, KmSUC, FAD, FADH2, SUC, Vmax)
   with KefFUM = 0.067048, KefSUC = 0.0322425, Keq = 2250, KmFUM = 1.36019, KmQ = 0.00160718, KmQH2 = 0.00611663, KmSUC = 0.805727, Vmax = 1.56184
33. FUMA: FUM [cell_cytoplasm] <=> MAL [cell_cytoplasm]
   rate = cell * Function_for_FUMA(FUM, Keq, KmFUM, KmMAL, MAL, Vmax)
   with Keq = 4.99966, KmFUM = 0.6, KmMAL = 0.7, Vmax = 53.3414
34. MQO: MAL [cell_cytoplasm] + Q [cell_cytoplasm] <=> OAA [cell_cytoplasm] + QH2 [cell_cytoplasm]
   rate = cell * Function_for_MQO(Keq, KmMAL, KmOAA, KmQ, KmQH2, MAL, OAA, Q, QH2, Vmax)
   with Keq = 9, KmMAL = 0.435, KmOAA = 75.8036, KmQ = 0.0414, KmQH2 = 8.77942, Vmax = 4.62283
35. MDH: QH2 [cell_cytoplasm] + OAA [cell_cytoplasm] <=> MAL [cell_cytoplasm] + Q [cell_cytoplasm]
   modifiers: NAD [cell_cytoplasm] (lowers the rate), NADH [cell_cytoplasm] (raises the rate)
   rate = cell * Function_for_MDH(Keq, KiNAD, KiNADH, KiOAA, KmMAL, KmNAD, KmNADH, KmOAA, MAL, NAD, NADH, OAA, Vmax)
   with Keq = 100000, KiNAD = 0.0233122, KiNADH = 0.000196981, KiOAA = 2.46446, KmMAL = 0.86, KmNAD = 0.64, KmNADH = 0.003, KmOAA = 0.001, Vmax = 6.11492
36. ACEA: ICIT [cell_cytoplasm] <=> GLX [cell_cytoplasm] + SUC [cell_cytoplasm]
   modifiers: PEP [cell_cytoplasm] (lowers the rate), PGA3 [cell_cytoplasm] (lowers the rate)
   rate = cell * Function_for_ACEA(GLX, ICIT, KdICITsuc, KdPEP, KdPEPglx, KdPEPicit, KdPGA3, KdSUC, Keq, KmGLX, KmICIT, KmSUC, PEP, PGA3, SUC, Vmax)
   with KdICITsuc = 0.00489074, KdPEP = 1.05105, KdPEPglx = 0.0358555, KdPEPicit = 0.164263, KdPGA3 = 0.8, KdSUC = 0.53053, Keq = 8.8088, KmGLX = 0.13013, KmICIT = 0.063063, KmSUC = 0.58941, Vmax = 1.52595
37. ACEB: ACCOA [cell_cytoplasm] + GLX [cell_cytoplasm] <=> COA [cell_cytoplasm] + MAL [cell_cytoplasm]
   rate = cell * Function_for_ACEB(ACCOA, COA, GLX, Keq, KmACCOA, KmCOA, KmGLX, KmMAL, MAL, Vmax)
   with Keq = 230000, KmACCOA = 0.009, KmCOA = 10.5652, KmGLX = 0.021, KmMAL = 15.0572, Vmax = 0.352769
38. ACEK_1: ATP [cell_cytoplasm] + icd [cell_cytoplasm] <=> ADP [cell_cytoplasm] + icdP [cell_cytoplasm]
   rate = cell * Function_for_ACEK_1(ADP, ATP, Keq, icd, icdP, k)
   with Keq = 888, k = 1.25457
39. ACEK_2: icdP [cell_cytoplasm] <=> icd [cell_cytoplasm] + P [cell_cytoplasm]
   rate = cell * Function_for_ACEK_2(Keq, P, icd, icdP, k)
   with Keq = 400, k = 0.0332
40. EDD: PGN [cell_cytoplasm] <=> KDPG [cell_cytoplasm]
   rate = cell * Function_for_EDD(KDPG, Keq, KmKDPG, KmPGN, PGN, Vmax)
   with Keq = 1000, KmKDPG = 0.318316, KmPGN = 0.6, Vmax = 0.111359
41. EDA: KDPG [cell_cytoplasm] <=> GAP [cell_cytoplasm] + PYR [cell_cytoplasm]
   rate = cell * Function_for_EDA(GAP, KDPG, Keq, KmGAP, KmKDPG, KmPYR, PYR, Vmax)
   with Keq = 0.5, KmGAP = 86.678, KmKDPG = 0.06, KmPYR = 10, Vmax = 0.0775241
42. NDHI: NADH [cell_cytoplasm] + Q [cell_cytoplasm] + 4 Hin [cell_cytoplasm] <=> NAD [cell_cytoplasm] + QH2 [cell_cytoplasm] + 4 Hout [cell_periplasm]
   modifiers: Hin [cell_cytoplasm], Hout [cell_periplasm]
   rate = Function_for_NDH1(Vmax, Hin, Hout, NADH, Q, NAD, QH2, KeqNDH)
   with Vmax = 23.0735
43. PNT: NAD [cell_cytoplasm] + NADPH [cell_cytoplasm] <=> NADH [cell_cytoplasm] + NADP [cell_cytoplasm]
   rate = cell * Function_for_PNT(Keq, NAD, NADH, NADP, NADPH, k)
   with Keq = 0.181891, k = 2.49441
44. ADK: AMP [cell_cytoplasm] + ATP [cell_cytoplasm] <=> 2 ADP [cell_cytoplasm]
   rate = cell * Function_for_ADK(ADP, AMP, ATP, Keq, k)
   with Keq = 0.962758, k = 0.242256
45. ATP_SYN: ADP [cell_cytoplasm] + P [cell_cytoplasm] + 4 Hout [cell_periplasm] <=> ATP [cell_cytoplasm] + 4 Hin [cell_cytoplasm]
   modifiers: Hin [cell_cytoplasm], Hout [cell_periplasm]
   rate = Function_for_ATP_SYN(Vmax, Hin, Hout, ADP, P, ATP, Keq)
   with Vmax = 108.733, Keq = 49.8315
46. CYA: ATP [cell_cytoplasm] <=> CAMP [cell_cytoplasm] + 2 P [cell_cytoplasm]
   modifier: eiiaP [cell_cytoplasm] (raises the rate)
   rate = cell * Function_for_CYA(ATP, CAMP, Keq, P, k, eiiaP, KaeiiaP)
   with Keq = 2591.19, k = 0.00414418, KaeiiaP = 0.180981
47. DOS: CAMP [cell_cytoplasm] <=> AMP [cell_cytoplasm]
   rate = cell * Function_for_DOS(AMP, CAMP, Keq, k)
   with Keq = 674.242, k = 0.00828
48. ACK: ACP [cell_cytoplasm] + ADP [cell_cytoplasm] <=> ACE [cell_cytoplasm] + ATP [cell_cytoplasm]
   rate = cell * Function_for_ACK(ACEx, ACP, ADP, ATP, Keq, KmACE, KmACP, KmADP, KmATP, Vmax, cell)
   with Keq = 174, KmACE = 7, KmACP = 0.16, KmADP = 0.5, KmATP = 0.07, Vmax = 7.23
49. ACS: ACE [cell_cytoplasm] + ATP [cell_cytoplasm] + COA [cell_cytoplasm] => ACCOA [cell_cytoplasm] + AMP [cell_cytoplasm] + 2 P [cell_cytoplasm]
   rate = cell * Function_for_ACS(ACEx, ATP, COA, KmACE, KmATP, KmCOA, Vmax, cell)
   with KmACE = 0.07, KmATP = 0.1, KmCOA = 0.01, Vmax = 7.3
50. PTA: ACCOA [cell_cytoplasm] + P [cell_cytoplasm] <=> COA [cell_cytoplasm] + ACP [cell_cytoplasm]
   rate = cell * Function_for_PTA(ACCOA, ACP, COA, Keq, KiACCOA, KiACP, KiCOA, KiP, KmACP, KmP, P, Vmax)
   with Keq = 0.0053952, KiACCOA = 0.2, KiACP = 0.2, KiCOA = 0.029, KiP = 13.54, KmACP = 0.7, KmP = 6.1, Vmax = 2.7
51. PTS_0: ei [cell_cytoplasm] + PEP [cell_cytoplasm] <=> eiP [cell_cytoplasm] + PYR [cell_cytoplasm]
   rate = cell * Function_for_PTS_0(KmPEP, KmPYR, PEP, PYR, ei, eiP, kF, kR)
   with KmPEP = 0.6, KmPYR = 1, kF = 12000, kR = 8000
52. PTS_1: hpr [cell_cytoplasm] + eiP [cell_cytoplasm] <=> hprP [cell_cytoplasm] + ei [cell_cytoplasm]
   rate = cell * (k1 * hpr * eiP - k2 * hprP * ei)
   with k1 = 200000, k2 = 8000
53. PTS_2: eiia [cell_cytoplasm] + hprP [cell_cytoplasm] <=> eiiaP [cell_cytoplasm] + hpr [cell_cytoplasm]
   rate = cell * (k1 * eiia * hprP - k2 * eiiaP * hpr)
   with k1 = 61000, k2 = 47000
54. PTS_3: eiicb [cell_cytoplasm] + eiiaP [cell_cytoplasm] <=> eiicbP [cell_cytoplasm] + eiia [cell_cytoplasm]
   rate = cell * (k1 * eiicb * eiiaP - k2 * eiicbP * eiia)
   with k1 = 11000, k2 = 4000
55. PTS_4: GLCp [cell_periplasm] + eiicbP [cell_cytoplasm] <=> G6P [cell_cytoplasm] + eiicb [cell_cytoplasm]
   rate = Function_for_PTS_4(G6P, GLCp, KmG6P, KmGLC, cell, eiicb, eiicbP, kF, kR)
   with KmG6P = 2125.91, KmGLC = 0.02, kF = 4000, kR = 1e-05
56. _GLC_FEED: (nothing) => GLCx [extracellular]
   rate = extracellular * Function_for_GLC_FEED(FEED, cell, extracellular)
57. CYTBO: 2 QH2 [cell_cytoplasm] + 8 Hin [cell_cytoplasm] + O2 [cell_cytoplasm] <=> 2 Q [cell_cytoplasm] + 8 Hout [cell_periplasm] + 2 H2O [cell_cytoplasm]
   modifiers: Hin [cell_cytoplasm], Hout [cell_periplasm]
   rate = Function_for_CYTBO(Vmax, Hin, Hout, Keq, O2, QH2, Q)
   with Vmax = 8.54045, Keq = 12.067
58. SQR: FADH2 [cell_cytoplasm] + Q [cell_cytoplasm] <=> FAD [cell_cytoplasm] + QH2 [cell_cytoplasm]
   rate = cell * Function_for_SQR(FADH2, Q, FAD, QH2, Keq, Vmax)
   with Keq = 0.94033, Vmax = 3.41617
59. NDHII: NADH [cell_cytoplasm] + Q [cell_cytoplasm] <=> NAD [cell_cytoplasm] + QH2 [cell_cytoplasm]
   rate = cell * Function_for_NDH2(Vmax, NADH, Q, NAD, QH2, KeqNDH)
   with Vmax = 30.8306
60. GROWTH: 116 G6P [cell_cytoplasm] + 204 E4P [cell_cytoplasm] + 845 PGA3 [cell_cytoplasm] + 1010 OAA [cell_cytoplasm] + 610 AKG [cell_cytoplasm] + 1601 PYR [cell_cytoplasm] + 507 R5P [cell_cytoplasm] + 293 PEP [cell_cytoplasm] + 73 GAP [cell_cytoplasm] + 40 F6P [cell_cytoplasm] + 10169 NADPH [cell_cytoplasm] + 2118 ACCOA [cell_cytoplasm] + 2004 NAD [cell_cytoplasm] + 30508 ATP [cell_cytoplasm] => 10169 NADP [cell_cytoplasm] + 2118 COA [cell_cytoplasm] + 2004 NADH [cell_cytoplasm] + 30508 ADP [cell_cytoplasm] + 30508 P [cell_cytoplasm]
   rate = cell * Function_for_GROWTH(Vmax, G6P, E4P, PGA3, OAA, AKG, PYR, R5P, PEP, GAP, F6P, NADPH, ACCOA, NAD, ATP, KmG6P, KmE4P, KmPGA3, KmOAA, KmAKG, KmPYR, KmR5P, KmPEP, KmGAP, KmF6P, KmNADPH, KmACCOA, KmNAD, KmATP)
   with Vmax = 9.74137, KmG6P = 1.20911, KmE4P = 1.63298, KmPGA3 = 0.0764619, KmOAA = 0.0248351, KmAKG = 5.11989, KmPYR = 0.00463904, KmR5P = 0.021234, KmPEP = 0.457734, KmGAP = 0.024854, KmF6P = 0.366423, KmNADPH = 3.59774, KmACCOA = 0.0494404, KmNAD = 2.82239, KmATP = 0.0468266

This is Oliveira2020 - Malonyl-CoA pathway for 3-hydroxypropionate production from glucose (BioModels MODEL2010030006).



Malonyl-CoA pathway for 3-hydroxypropionate production from glucose. (part 1 of 2)